Reaction: 2 Reduced [2Fe-2S] ferredoxin (MNXM1096341) + NADP(+) (MNXM5) = 2 Oxidized [2Fe-2S] ferredoxin (MNXM1096342) + NADPH (MNXM738702)
Not balanced or not checked.

The same reaction in each source database:
- KEGG: 2 Reduced [2Fe-2S] ferredoxin + NADP+ + H+ <=> 2 Oxidized [2Fe-2S] ferredoxin + NADPH

Names: [2Fe-2S]-ferredoxin:NADP+ oxidoreductase; ferredoxin--NAD(P)(+) reductase (naphthalene dioxygenase ferredoxin-specific)
EC numbers: 1.18.1.7 (ferredoxin--NAD(P)(+) reductase (naphthalene dioxygenase ferredoxin-specific))
Source identifiers: KEGG R12422
MetaNetX MNXR163830
